A glycan

Properties:
Mass: 1972.8 (Asn)
Composition: (Gal)2 (GlcNAc)5 (LFuc)1 (Man)3 (Asn)1

The glycan described above: (Gal)2 (GlcNAc)5 (LFuc)1 (Man)3 (Asn)1
KEGG glycan G04293

Cross-references:
CCSD
GlyTouCan: G38753OV
JCGGDB: JCGG-STR026805
